Relations of Homo sapiens HTR1A in Comparative Toxicogenomics Database, through Pathway Commons
This database curates links between chemicals and genes. Its gene-to-gene pairs are inferred by rule, often only because both genes are linked to the same chemical, so the cited papers may not show a direct effect.

HTR1A catalyses a step that precedes the step catalysed by CGA [PMID 11356925, 20580787, 23071612]; CGB3 [PMID 11356925, 19541795, 20580787]; CGB5 [PMID 11356925, 19541795, 20580787]; CGB8 [PMID 11356925, 19541795, 20580787]; LHB [PMID 11356925, 20580787, 23071612].
HTR1A changes the state of ARRB2 [PMID 11356925, 20580787, 25191754]; CARM1 [PMID 11356925, 20360387, 20580787]; DISC1 [PMID 11356925, 16293762, 20580787]; ESR1 [PMID 11356925, 20360387, 20580787]; GLP1R [PMID 11356925, 20580787, 25191754]; GRK2 [PMID 11356925, 20580787, 25191754]; HRH2 [PMID 11356925, 20580787]; INHBA [PMID 11356925, 20074812, 20580787]; PDE4B [PMID 11356925, 16293762, 20580787]; PRL [PMID 11356925, 20074812, 20580787]; PTK2 [PMID 11356925, 12826277, 20580787]; RAP1B [PMID 11356925, 20580787, 21693435]; TFF1 [PMID 11356925, 20360387, 20580787].
HTR1A controls production of 3',5'-cyclic AMP [PMID 11356925, 20580787].
HTR1A has its expression controlled by IFNA1; IFNA13; PARP1 [PMID 21990073].
HTR1A has its state changed by ADIPOQ [PMID 19081562, 21990073]; AKR1C3 [PMID 19010312, 20036328, 21990073]; BMP15 [PMID 21990073, 22366471]; BMP2 [PMID 21990073, 23313114]; CAT [PMID 11435997, 30102254]; CGA [PMID 19501113, 20378682, 21990073, 22451503]; CGB3 [PMID 8263139, 18191855, 19368227, 20130263, 21990073, 22429990 and 2 more]; CGB5 [PMID 8263139, 18191855, 19368227, 20130263, 21990073, 22429990 and 2 more]; CGB8 [PMID 8263139, 18191855, 19368227, 20130263, 21990073, 22429990 and 2 more]; COMT [PMID 15288375, 21990073]; CYP19A1 [PMID 9435150, 16024248, 16030167, 16054388, 16569475, 21259292 and 4 more]; CYP1A1 [PMID 21990073, 31374317]; CYP2C19 [PMID 9714305, 21990073]; ESR1 [PMID 16061840, 21990073]; ESRRA [PMID 20351196, 21990073]; FGF8 [PMID 21990073]; FGF9 [PMID 21990073, 22798350]; FSHB [PMID 8263139, 17028438, 18535249, 19081562, 19501113, 21990073 and 12 more]; GDF9 [PMID 21990073, 22366471]; HSD17B1 [PMID 16054388, 18855374, 21990073]; HSD17B12 [PMID 16166196, 17280614, 17641292, 21990073]; HSD17B2 [PMID 16054388, 21990073]; HSD17B4 [PMID 16054388, 21990073]; HSD17B7 [PMID 16054388, 21990073]; HTR1D [PMID 17203304, 30102254].
HTR1A has its state changed by IGF1 [PMID 17656051, 19081562, 21239528, 21315524, 21990073, 22798350 and 2 more]; IGF2 [PMID 21990073, 24055520]; ITGB3 [PMID 16724005, 17203304, 30102254]; LHB [PMID 8263139, 19394185, 21990073, 23433069]; MAOA [PMID 18405062, 30102254]; NAMPT [PMID 21990073, 23315983]; PARP1 [PMID 21990073, 30102254]; PRL [PMID 2943108, 12650681, 21990073]; SLC6A4 [PMID 17203304, 30102254]; SULT1E1 [PMID 21990073]; TGFB1 [PMID 18635743, 21990073]; TNF [PMID 16030167, 21990073]; TPH1 [PMID 17203304, 18405062, 30102254].
HTR1A is affected by (Z)-chlorprothixene [PMID 2891550]; 17beta-estradiol [PMID 20823114, 21990073]; 5-carboxamidotryptamine; 8-OH-DPAT; Ca ++ [PMID 11356925]; N-(2,3-dihydro-1,4-benzodioxin-2-ylmethyl)-2-(2,6-dimethoxyphenoxy)ethanamine; NAN 190 hydrobromide; aflatoxin B1 [PMID 27153756]; arachidonic acid [PMID 11356925]; aripiprazole; arsenite(3-) [PMID 23974009]; benzo[a]pyrene [PMID 27901495]; bisphenol A [PMID 27271280, 27312807]; bucladesine [PMID 20823114]; buspirone; cannabidiolic acid [PMID 27530354]; clozapine; desipramine [PMID 15885359]; endocannabinoid [PMID 30102254]; etoperidone; fluoxetine [PMID 15885359]; lurasidone hydrochloride; medroxyprogesterone acetate [PMID 20823114]; melittin [PMID 11356925]; methiothepin.
HTR1A is affected by nefazodone; serotonin [PMID 31323226]; spiperone; thapsigargin [PMID 11356925]; trazodone; vortioxetine.
HTR1A is in a complex with PARP1.